Pathway figure: Schematic depiction of endolysosomal pathway dysregulation in Huntington’s disease
Paper: Correlative light and electron microscopy suggests that mutant huntingtin dysregulates the endolysosomal pathway in presymptomatic Huntington’s disease. Ya Zhou, et al. Acta Neuropathol Commun. 2021;9:70. PMC8048291, Fig. 9
Possible Homo sapiens genes, matched automatically to the figure's text: CD63, LAMP1, HTT

Caption: Schematic depiction of endolysosomal pathway dysregulation in Huntington’s disease. a The endolysosomal pathway under normal conditions. Early endosomes mature into multivesicular bodies (MVBs) containing many intraluminal vesicles (ILVs). MVBs can either merge with the plasma membrane to release ILVs as exosomes or undergo lysosomal degradation. Macroautophagy (autophagy) starts with the formation of a phagophore to engulf cellular contents. Expansion and maturation of the phagophore gives rise to the double-membraned autophagosome. Autophagosomes can either fuse with lysosomes to form an autolysosome or can merge with MVBs to form an amphisome. Amphisomes are believed to either undergo exocytosis or fuse with lysosomes. Eventually, MVBs, autophagosomes and amphisomes fuse with lysosomes and their contents are degraded and recycled. b In HD, it is likely that HTT aggregates are engulfed by a phagophore into an autophagosome and then enter amphisomes through the fusion of MVBs and autophagosomes to form this hybrid organelle. Alternatively, aggregates could be taken up by MVBs. Organelles over-loaded with HTT aggregates may become dysfunctional and/or be targeted for further autophagy and degradation. In this process, exocytosis through MVBs and amphisomes could be reduced and lysosomal or autophagic dysfunction may occur. This would result in the accumulation of MVBs/amphisomes and autolysosome/residual bodies containing HTT aggregates that was observed in HD brain sections
